One subsystem of Curated model of A. baumannii ATCC 19606 (BioModels MODEL2406250008), a genome-scale metabolic model of Acinetobacter baumannii ATCC 19606 = CIP 70.34 = JCM 6841: 5 reactions and 5 genes.

1. Hydrogen selenide:NADP+ oxidoreductase, EC 1.8.1.9
   Selenite + 3 NADP+ + 3 H2O => Hydrogen selenide + 3 NADPH + 5 H+  (cytoplasm)
   Genes: PROKKA_01702

2. ATP:selenate adenylyltransferase, EC 2.7.7.4
   ATP + Selenate <=> Diphosphate + Adenylylselenate  (cytoplasm)
   Genes: PROKKA_00264 and PROKKA_00263

3. Selenocystathionine L-homocysteine-lyase (deaminating), EC 4.4.1.8
   L-Selenocystathionine + H2O => Selenohomocysteine + Ammonia + Pyruvate  (cytoplasm)
   Genes: PROKKA_01559

4. 5-methyltetrahydropteroyltri-L-glutamate:L-selenohomocysteine Se-methyltransferase, EC 2.1.1.13, 2.1.1.14
   Selenohomocysteine + 5-Methyltetrahydropteroyltri-L-glutamate => L-Selenomethionine + Tetrahydropteroyltri-L-glutamate  (cytoplasm)

5. Selenomethionine:tRNAMet ligase (AMP-forming), EC 6.1.1.10
   ATP + L-Selenomethionine + tRNA(Met) => AMP + Diphosphate + Selenomethionyl-tRNA(Met)  (cytoplasm)
   Genes: PROKKA_00416

Genes: PROKKA_01702, PROKKA_00416, PROKKA_00264, PROKKA_00263, PROKKA_01559

Subsystem: Selenocompound metabolism